EC 1.8.3.1: sulfite oxidase (BRENDA) (part 1 of 5)
Synonyms: At-SO, NIA, oxidase, sulfite, PSO, SO, SorT, SOX, sulfite oxidase, sulfite oxidase homologue, sulfite: acceptor oxidoreductase, sulfite:acceptor oxidoreductase, sulfite:oxygen oxidoreductase, sulphite oxidase cytochrome b9, SUOX, YedY, YedYZ
BRENDA pathways: denitrification; sulfate reduction
KEGG pathways: Microbial metabolism in diverse environments; Nitrogen metabolism; Sulfur metabolism
MetaCyc pathways: sulfide oxidation IV (mitochondria); sulfite oxidation IV (sulfite oxidase)

Neame, P.J.; Barber, M.J. Conserved domains in molybdenum hydroxylases. The amino acid sequence of chicken hepatic sulfite oxidase (1989), J. Biol. Chem., 264, 20894-20901.
Organisms: Gallus gallus
Subunits: dimer (2 * 50545, amino acid sequence)
Molecular weight: 50545 Da (2 * 50545, amino acid sequence)

Kipke, C.A.; Enemark, J.H.; Sunde, R.A. Purification of prosthetically intact sulfite oxidase from chicken liver using a modified procedure (1989), Arch. Biochem. Biophys., 270, 383-390.
Organisms: Gallus gallus
Cofactors: heme
Inhibitors (-): CN-
Specific activity: 35.4 µmol/min/mg
Purification: 70-77% pure

Ritzman, M.; Bosshard, H.R. Sulfite oxidase from chicken liver. Further characterization of the role of carboxyl groups in the reaction with cytochrome c (1988), Eur. J. Biochem., 172, 377-381.
Organisms: Gallus gallus
Substrates and products: sulfite + cytochrome c -> sulfate + reduced cytochrome c
Inhibitors (-): N-cyclohexyl-N'-[2-(N-methylmorpholino)-ethyl]carbodiimide p-toluene sulfonate (CMC)
KM: 0.00092 mM for cytochrome c
kcat: 85 s-1 for cytochrome c
Localisation: mitochondrion

Ritzmann, M.; Bosshard, H.R. Sulfite oxidase from chicken liver. The role of imidazole and carboxyl groups for the reaction with cytochrome c (1986), Eur. J. Biochem., 159, 493-497.
Organisms: Gallus gallus
Inhibitors (-): 1-Ethyl-3-(3-dimethylaminopropyl)carbodiimide hydrochloride (EDC); diethylpyrocarbonate (modifies ten His per enzyme molecule); N-ethyl-5-phenylisoxazolium-3'-sulfonate (Woodward's reagent K)
Storage: -80°C, several weeks

Kramer, S.P.; Johnson, J.L.; Ribeiro, A.A.; Millington, D.S.; Rajagopalan, K.V. The structure of the molybdenum cofactor. Characterization of di-(carboxamidomethyl)molybdopterin from sulfite oxidase and xanthine oxidase (1987), J. Biol. Chem., 262, 16357-16363.
Organisms: Gallus gallus
Metals and ions: Mo (molybdohemoprotein, structure of molybdopterin)
Activators (+): Di-(carboxamidomethyl)molybdopterin

Beck-Speier, I.; Hinze, H.; Hozer, H. Effect of sulfite on the energy metabolism of mammalian tissues in correlation to sulfite oxidase activity (1985), Biochim. Biophys. Acta, 841, 81-89.
Organisms: vertebrata
Natural substrates and products: sulfite + cytochrome c -> sulfate + reduced cytochrome c (detoxification)
Specific activity: comparison of activity in different cells and tissues
Source tissue: activity in tissues and cells

Kuwahara, T.; Yoshimoto, I.; Ito, A. Comparative immunochemical studies of sulfite oxidases of vertebrate livers (1982), J. Biochem., 92, 1925-1931.
Organisms: Rattus norvegicus, vertebrata
Protein: immunochemical comparison [vertebrata]
Substrates and products: sulfite + cytochrome c -> sulfate + reduced cytochrome c [Rattus norvegicus, vertebrata]
KM: 0.002 mM for cytochrome c [Rattus norvegicus, vertebrata]
Specific activity: 90 µmol/min/mg [Rattus norvegicus, vertebrata]
Subunits: dimer (56000 + 46500, SDS-PAGE) [Rattus norvegicus]
Molecular weight: 56000 Da (56000 + 46500, SDS-PAGE) [Rattus norvegicus]
pH optimum: 9 [Rattus norvegicus, vertebrata]

Ono, H.; Ito, A. Evidence for participation of the inner membrane in the import of sulfite oxidase into the intermembrane space of liver mitochondria (1982), Biochem. Biophys. Res. Commun., 107, 258-264.
Organisms: Rattus norvegicus
Localisation: cytosol (precursor enzyme); mitochondrion (intermembrane space)
Subunits: study on precursor and processing

Mihara, K.; Omura, T.; Harano, T.; Brenner, S.; Fleischer, S.; Rajagopalan, K.V.; Blobel, G. Rat liver L-glutamate dehydrogenase, malate dehydrogenase, D-beta-hydroxybutyrate dehydrogenase, and sulfite oxidase are each synthesized as larger precursors by cytoplasmic free polysomes (1982), J. Biol. Chem., 257, 3355-3358.
Organisms: Rattus norvegicus
Localisation: cytosol (precursor enzyme); mitochondrion (intermembrane space)
Subunits: study on precursor and processing

Ono, H.; Ito, A. Biosynthesis of sulfite oxidase in rat liver - presence of a large precursor form of the enzyme in cytosol (1982), J. Biochem., 91, 117-123.
Organisms: Rattus norvegicus
Localisation: cytosol (precursor enzyme)
Subunits: study on precursor and processing

Onoue, Y. Sulfite oxidase from Merluccius productus (1980), Biochim. Biophys. Acta, 615, 48-58.
Organisms: Merluccius productus
Protein: pacific hake
Natural substrates and products: sulfite + cytochrome c -> sulfate + reduced cytochrome c (detoxification)
Cofactors: heme
Metals and ions: Mo
Inhibitors (-): CN- (more than 10 mM); heavy metal ions; sulfate
Specific activity: activity in different organelles
Localisation: mitochondrion
Source tissue: distribution in fish organs
Subunits: dimer (2 * 55000-60000, SDS-PAGE)
Molecular weight: 115000-120000 Da (gel filtration)
pH optimum: 8.7
pH range: 7 (below: less than 50% of maximal activity)
Thermal stability: 25 °C (10 min stable); 50 °C (rapid inactivation)
Purification: partial

Shibuya, A.; Horie, S. Studies on the composition of the mitochondrial sulfite oxidase system (1980), J. Biochem., 87, 1773-1784.
Organisms: Mus musculus, Rattus norvegicus
Substrates and products: sulfite + cytochrome c -> sulfate + reduced cytochrome c [Rattus norvegicus]; sulfite + H2O + A -> SO42- + AH2 (A: electron acceptor, i.e. O2, cytochrome c, K3[Fe(CN)6], 2,6-dichloroindophenol, methylene blue, highly specific for sulfite as electron donor) [Mus musculus, Rattus norvegicus]; sulfite + O2 + H2O <=> sulfate + H2O2 [Mus musculus]; sulfite + O2 + H2O -> sulfate + H2O2 [Rattus norvegicus]
Activators (+): cytochrome c (at lower oxygen concentrations) [Mus musculus, Rattus norvegicus]
Inhibitors (-): CN- (profound at low O2 concentration, not at high O2 concentration) [Mus musculus, Rattus norvegicus]
KM: 0.002 mM for cytochrome c [Rattus norvegicus]; 0.015 mM for O2 [Mus musculus, Rattus norvegicus]; 0.39 mM for sulfite [Mus musculus]
pH optimum: 7.5 [Mus musculus, Rattus norvegicus]

Johnson, J.L.; Hainline, B.E.; Rajagopalan, K.V. Characterization of the molybdenum cofactor of sulfite oxidase, xanthine, oxidase, and nitrate reductase. Identification of a pteridine as a structural component (1980), J. Biol. Chem., 255, 1783-1786.
Organisms: Gallus gallus, Rattus norvegicus
Metals and ions: Mo (molybdohemoprotein, structure of molybdopterin) [Gallus gallus, Rattus norvegicus]
Activators (+): Di-(carboxamidomethyl)molybdopterin [Gallus gallus, Rattus norvegicus]

Berg, J.M.; Hodgson, K.O.; Cramer, S.P.; Corbin, J.L.; Elsberry, A.; Pariyadath, N.; Stiefel, E.I. Structural results relevant to the molybdenum sites in xanthine oxidase and sulfite oxidase. Crystal structures of MoO2L, L=(SCH2CH2)2NCH2CH"X with X=SCH3, N(CH")2 (1979), J. Am. Chem. Soc., 101, 2774-2776.
Organisms: Rattus norvegicus
Metals and ions: Mo (molybdohemoprotein, structure of molybdopterin)
Activators (+): Di-(carboxamidomethyl)molybdopterin

Southerland, W.M.; Rajagopalan, K.V. Domain interactions in oxidized and reduced forms of rat liver sulfite oxidase (1978), J. Biol. Chem., 253, 8753-8758.
Organisms: Rattus norvegicus
Thermal stability: 54 °C (reduced form has higher stability than oxidized form)

Southerland, W.M.; Winge, D.R.; Rajagopalan, K.V. The domains of rat liver sulfite oxidase. Proteolytic separation and characterization (1978), J. Biol. Chem., 253, 8747-8752.
Organisms: Rattus norvegicus
Substrates and products: sulfite + cytochrome c -> sulfate + reduced cytochrome c
KM: 0.002 mM for cytochrome c
Subunits: dimer (2 * 60000, SDS-PAGE); study of domains
Molecular weight: 60000 Da (2 * 60000, SDS-PAGE); 115000-120000 Da (sedimentation equilibrium centrifugation)

Ito, A.; Kuwahara, T.; Mitsunari, Y.; Omura, T. Distribution of hepatic sulfite oxidase among subcellular organelles and its intraorganelle localization (1977), J. Biochem., 81, 1531-1541.
Organisms: Rattus norvegicus
Substrates and products: sulfite + cytochrome c -> sulfate + reduced cytochrome c
Inhibitors (-): not inhibitory: CN-
KM: 0.006 mM for cytochrome c; 0.17 mM for sulfite
Specific activity: 75 µmol/min/mg
Localisation: cytosol; microsome (10% of total activity, inside vesicles); mitochondrion; subcellular localisation

Johnson, J.L.; Rajagopalan, K.V. Tryptic cleavage of rat liver sulfite oxidase. Isolation and characterization of molybdenum and heme domains (1977), J. Biol. Chem., 252, 2017-2025.
Organisms: Rattus norvegicus
Subunits: after tryptic cleavage: 9500, heme-containing fragment, gel filtration with guanidine-HCl, 47400, molybdenum-containing fragment, SDS-PAGE
Crystal structure: isolated molybdenum- and heme-fragments
Purification: isolation of heme-and molybdenum-containing fragments

Oshino, N.; Chance, B. The properties of sulfite oxidation in perfused rat liver; interaction of sulfite oxidase with the mitochondrial respiratory chain (1975), Arch. Biochem. Biophys., 170, 514-528.
Organisms: Rattus norvegicus
Reaction and mechanism: sulfite + O2 + H2O = sulfate + H2O2 (this direct reduction of O2 is prevented completely in presence of cytochrome c)
Substrates and products: sulfite + H2O + A -> SO42- + AH2 (H2O2 acceptor only when respiratory chain is inhibited); sulfite + H2O + A -> SO42- + AH2 (A: electron acceptor, i.e. O2, cytochrome c, K3[Fe(CN)6], 2,6-dichloroindophenol, methylene blue, highly specific for sulfite as electron donor)
Localisation: mitochondrion (intermembrane space)

Bray, R.C. Molybdenum iron-sulfur flavin hydroxylases and related enzymes (1975), The Enzymes, 3rd Ed. (Boyer, P. D. , ed. ), 12, 299-419.
Organisms: Bos taurus, Gallus gallus, Oryctolagus cuniculus, Rattus norvegicus, Sus scrofa
Substrates and products: sulfite + cytochrome c -> sulfate + reduced cytochrome c [Gallus gallus, Rattus norvegicus]; sulfite + H2O + A -> SO42- + AH2 [Bos taurus]
Cofactors: heme [Gallus gallus, Rattus norvegicus, Sus scrofa, Bos taurus, Oryctolagus cuniculus]
Metals and ions: Mo [Gallus gallus, Rattus norvegicus, Sus scrofa, Bos taurus, Oryctolagus cuniculus]
Inhibitors (-): arsenite [Bos taurus, Gallus gallus, Oryctolagus cuniculus, Rattus norvegicus, Sus scrofa]; CN- [Bos taurus, Gallus gallus, Oryctolagus cuniculus, Rattus norvegicus, Sus scrofa]
KM: 0.002 mM for cytochrome c [Gallus gallus, Rattus norvegicus]; 0.39 mM for sulfite [Bos taurus]
Localisation: mitochondrion [Gallus gallus, Rattus norvegicus, Sus scrofa, Bos taurus, Oryctolagus cuniculus]
pH optimum: 8.6 (with O2 as acceptor) [Bos taurus]

Kessler, D.L.; Rajagopalan, K.V. Hepatic sulfite oxidase. Identification of the molybdenum center as the site of irreversible inactivation by ferricyanide (1974), Biochim. Biophys. Acta, 370, 399-409.
Organisms: Gallus gallus, Rattus norvegicus
Inhibitors (-): arsenite [Gallus gallus, Rattus norvegicus]; ferricyanide (irreversible inactivation of molybdenum center) [Gallus gallus]; methylene blue (70% inhibition at 0.4 mM) [Gallus gallus, Rattus norvegicus]; N-bromosuccinimide (94% inhibition at 0.1 mM) [Gallus gallus, Rattus norvegicus]

Kessler, D.L.; Rajagopalan, K.V. Hepatic sulfite oxidase. Effect of anions on interaction with cytochrome c (1974), Biochim. Biophys. Acta, 370, 389-398.
Organisms: Gallus gallus
Inhibitors (-): K2HPO4 (at 26 mM 50% inhibition if cytochrome c or ferricyanide is electron acceptor); K2SO4 (at 22 mM 50% inhibition if cytochrome c or ferricyanide is electron acceptor); KCl (at 95 mM 50% inhibition if cytochrome c or ferricyanide is electron acceptor); KF (at 72 mM 50% inhibition if cytochrome c or ferricyanide is electron acceptor); KNCS (at 57 mM 50% inhibition if cytochrome c or ferricyanide is electron acceptor); KNO3 (at 78 mM 50% inhibition if cytochrome c or ferricyanide is electron acceptor); NaCl (at 100 mM 50% inhibition if cytochrome c or ferricyanide is electron acceptor)

Kessler, D.L.; Johnson, J.L.; Cohen, H.J.; Rajagopalan, K.V. Visualization of hepatic sulfite oxidase in crude tissue preparations by electron paramagnetic resonance spectroscopy (1974), Biochim. Biophys. Acta, 334, 86-96.
Organisms: Rattus norvegicus
Metals and ions: Mo
Specific activity: activity in different organelles
Localisation: mitochondrion; subcellular localisation
Subunits: dimer (SDS-PAGE)

Cohen, H.J. Hepatic sulfite oxidase. Congruency in mitochondria of prosthetic groups and activity (1972), J. Biol. Chem., 247, 7759-7766.
Organisms: Rattus norvegicus
Natural substrates and products: sulfite + cytochrome c -> sulfate + reduced cytochrome c (natural acceptor)
Substrates and products: sulfite + H2O + A -> SO42- + AH2 (A: electron acceptor, i.e. O2, cytochrome c, K3[Fe(CN)6], 2,6-dichloroindophenol, methylene blue, highly specific for sulfite as electron donor)
Activators (+): sodium deoxycholate (at 0.04%, acceptor: cytochrome c)
Inhibitors (-): not inhibitory: NaN3 at 0.5 mM, NaCN at 0.5 mM
Localisation: mitochondrion (intermembrane space); subcellular localisation

Kessler, D.L.; Rajagopalan, K.V. Purification and properties of sulfite oxidase from chicken liver. Presence of molybdenum in sulfite oxidase from diverse sources (1972), J. Biol. Chem., 247, 6566-6573.
Organisms: Gallus gallus
Reaction and mechanism: sulfite + O2 + H2O = sulfate + H2O2 (ping-pong mechanism)
Substrates and products: sulfite + cytochrome c -> sulfate + reduced cytochrome c; sulfite + H2O + A -> SO42- + AH2 (A: electron acceptor, i.e. O2, cytochrome c, K3[Fe(CN)6], 2,6-dichloroindophenol, methylene blue, highly specific for sulfite as electron donor)
Cofactors: heme
Metals and ions: Mo
KM: 0.002 mM for cytochrome c
Subunits: ? * 55000, SDS-PAGE, heterogenous behaviour in sedimentation equilibrium experiments; dimer
Molecular weight: 55000 Da (? * 55000, SDS-PAGE, heterogenous behaviour in sedimentation equilibrium experiments)

Cohen, H.J.; Fridovich, I. Hepatic sulfite oxidase. Purification and properties (1971), J. Biol. Chem., 246, 359-366.
Organisms: Bos taurus
Reaction and mechanism: sulfite + O2 + H2O = sulfate + H2O2 (ping-pong mechanism)
Substrates and products: sulfite + H2O + A -> SO42- + AH2 (A: electron acceptor, i.e. O2, cytochrome c, K3[Fe(CN)6], 2,6-dichloroindophenol, methylene blue, highly specific for sulfite as electron donor)
Inhibitors (-): 2,6-dichloroindophenol (inhibition of O2 consumption); arsenite; CN-; cytochrome c (inhibition of O2 consumption); ferricyanide (inhibition of O2 consumption); mannitol (only with O2 as electron acceptor)
pH optimum: 8.6
Thermal stability: 52 °C (inactivation, protection by sulfate)
Purification: 75% pure

Cohen, H.J.; Fridovich, I. Hepatic sulfite oxidase. The nature and function of the heme prosthetic groups (1971), J. Biol. Chem., 246, 367-373.
Organisms: Bos taurus
Cofactors: heme
Subunits: dimer (2 * 55000, SDS-PAGE)
Molecular weight: 55000 Da (2 * 55000, SDS-PAGE); 115000-120000 Da (sedimentation equilibrium centrifugation, gel filtration)

MacLeod, R.M.; Farkas, W.; Fridovich, I.; Handler, P. Purification and properties of hepatic sulfite oxidase (1961), J. Biol. Chem., 236, 1841-1846.
Organisms: Bos taurus, Canis lupus familiaris, Rattus norvegicus
Substrates and products: sulfite + H2O + A -> SO42- + AH2 [Rattus norvegicus, Bos taurus, Canis lupus familiaris]
Activators (+): glycine [Bos taurus, Canis lupus familiaris]
Inhibitors (-): Ag+ [Bos taurus, Canis lupus familiaris, Rattus norvegicus]; heavy metal ions [Bos taurus, Canis lupus familiaris, Rattus norvegicus]; Hg2+ [Bos taurus, Canis lupus familiaris, Rattus norvegicus]; not inhibitory: CN- [Bos taurus, Rattus norvegicus]; p-chloromercuribenzoate [Bos taurus, Canis lupus familiaris, Rattus norvegicus]
Specific activity: comparison of activity in different cells and tissues [Rattus norvegicus]; activity in different organelles [Rattus norvegicus, Bos taurus]
Localisation: mitochondrion [Rattus norvegicus, Bos taurus, Canis lupus familiaris]
Source tissue: brain (low activity) [Rattus norvegicus, Bos taurus, Canis lupus familiaris]; heart [Rattus norvegicus, Bos taurus, Canis lupus familiaris]; kidney [Rattus norvegicus, Bos taurus, Canis lupus familiaris]; lung (low activity) [Rattus norvegicus, Bos taurus, Canis lupus familiaris]; activity in tissues and cells [Rattus norvegicus]; spleen (low activity) [Rattus norvegicus, Bos taurus, Canis lupus familiaris]; testis (low activity) [Rattus norvegicus, Bos taurus, Canis lupus familiaris]
pH optimum: 8.5 [Bos taurus, Canis lupus familiaris]
pH stability: 7-9.5 (quite stable, but unstable below pH 7.0) [Rattus norvegicus, Bos taurus, Canis lupus familiaris]
Stability: trypsin inactivates [Rattus norvegicus, Bos taurus, Canis lupus familiaris]

George, G.N.; Kipke, C.A.; Prince, R.C.; Sunde, R.A.; Enemark, J.H.; Cramer, S.P. Structure of the active site of sulfite oxidase. X-ray absorption spectroscopy of the Mo(IV), Mo(V), and Mo(VI) oxidation states (1989), Biochemistry, 28, 5075-5080.
Organisms: Gallus gallus
Reaction and mechanism: sulfite + O2 + H2O = sulfate + H2O2 (x-ray absorption spectroscopy of oxidation states)
Metals and ions: Mo (x-ray absorption spectroscopy of oxidation states)

Kipke, C.A.; Cusanovich, M.A.; Tolin, G.; Sunde, R.A.; Enemark, J.H. Chicken liver sulfite oxidase. Kinetics of reduction by laser-photoreduced flavins and intramolecular electron transfer (1988), Biochemistry, 27, 2918-2926.
Organisms: Gallus gallus
Reaction and mechanism: sulfite + O2 + H2O = sulfate + H2O2 (kinetics and proposed mechanism)
Natural substrates and products: sulfite + cytochrome c -> sulfate + reduced cytochrome c (catalytic cycle)
KM: kinetic studies

Jones, H.P.; Johnson, J.L.; Rajagopalan, K.V. In vitro reconstitution of demolybdosulfite oxidase by molybdate (1977), J. Biol. Chem., 252, 4988-4993.
Organisms: Rattus norvegicus

Johnson, J.L.; Jones, H.P.; Rajagopalan, K.V. In vitro reconstitution of demolybdosulfite oxidase by a molybdenum cofactor from rat liver and other sources (1977), J. Biol. Chem., 252, 4994-5003.
Organisms: Rattus norvegicus

Coughlan, M.P.; Johnson, J.L.; Rajagopalan, K.V. Mechanisms of inactivation of molybdoenzymes by cyanide (1980), J. Biol. Chem., 255, 2694-2699.
Organisms: Rattus norvegicus
Inhibitors (-): CN- mechanism of inactivation

Johnson, J.L. Rat liver "cytochrome b9" is sulfite oxidase (1981), J. Biol. Chem., 256, 9824-9825.
Organisms: Rattus norvegicus
Localisation: cytosol

Sullivan, E.P., Jr.; Hazzard, J.T.; Tollin, G.; Enemark, J.H. Electron transfer in sulfite oxidase: Effects of pH and anions on transient kinetics (1993), Biochemistry, 32, 12465-12470.
Organisms: Gallus gallus
Reaction and mechanism: sulfite + O2 + H2O = sulfate + H2O2 mechanism and kinetics of electron transfer

Ratnam, K.; Brody, M.S.; Hille, R. Purification of xanthine dehydrogenase and sulfite oxidase from chicken liver (1996), Prep. Biochem. Biotechnol., 26, 143-154.
Organisms: Gallus gallus

Ganai, B.A.; Masood, A.; Baig, M.A. Isolation, purification and partial characterization of sulfite oxidase from Malva sylvestris (1997), Phytochemistry, 45, 879-880.
Organisms: Malva sylvestris
Substrates and products: sulfite + H2O + A -> SO42- + AH2
KM: 5.33 mM for sulfite
Source tissue: leaf
Molecular weight: 27000 Da (gel filtration)

Jolivet, P.; Bergeron, E.; Meunier, J.C. Evidence for sulfite oxidase activity in spinach leaves (1995), Phytochemistry, 40, 667-672.
Organisms: Spinacia oleracea
Substrates and products: sulfite + H2O + A -> SO42- + AH2
Localisation: chloroplast; thylakoid
pH optimum: 7.6
pH range: 7-8.5
Temperature range: 45-55 °C
Purification: partial

Coury, L.A., Jr.; Yang, L.; Murray, R.W. Electrochemical study of the rate of activation of the molybdoheme protein sulfite oxidase by organic electron acceptors (1993), Anal. Chem., 65, 242-246.
Organisms: Rattus norvegicus
Reaction and mechanism: sulfite + O2 + H2O = sulfate + H2O2 (mechanism and kinetics of electron transfer)
Substrates and products: sulfite + H2O + A -> SO42- + AH2 (artificial A: tetramethylphenylenediamine, 2,6-dichloroindophenol, methylene blue)

Garrett, R.M.; Johnson, J.L.; Graf, T.N.; Feigenbaum, A.; Rajagopalan, K.V. Human sulfite oxidase R160Q: identification of the mutation in a sulfite oxidase-deficient patient and expression characterization of the mutant enzyme (1998), Proc. Natl. Acad. Sci. USA, 95, 6394-6398.
Organisms: Homo sapiens
Natural substrates and products: sulfite + cytochrome c -> sulfate + reduced cytochrome c (genetic deficiency results in neurological abnormities)
Cofactors: heme
Metals and ions: Mo
Variants: R160Q (sulfite-oxidase deficient patient)

Garrett, R.M.; Rajagopalan, K.V. Site-directed mutagenesis of recombinant sulfite oxidase: identification of cysteine 207 as a ligand of molybdenum (1996), J. Biol. Chem., 271, 7387-7391.
Organisms: Homo sapiens, Rattus norvegicus
Metals and ions: Mo [Rattus norvegicus]; Mo (proposed structure of molybdenum center) [Homo sapiens]
Variants: C207S (C207 essential for enzyme activity) [Rattus norvegicus]; C207S (C207 essential for enzyme activity, probably as ligand of Mo) [Homo sapiens]; C242S (silent mutation) [Rattus norvegicus]; C260S (silent mutation) [Rattus norvegicus]; C451S (silent mutation) [Rattus norvegicus]

George, G.N.; Garrett, R.M.; Graf, T.; Prince, R.C.; Rajagopalan, K.V. Interaction of Arsenate with the Molybdenum Site of Sulfite Oxidase (1998), J. Am. Chem. Soc., 120, 4522-4523.
Organisms: Homo sapiens
Inhibitors (-): arsenate 100 mM, EPR spectra; phosphate 100 mM, EPR spectra

Eilers, T.; Schwarz, G.; Brinkmann, H.; Witt, C.; Richter, T.; Nieder, J.; Koch, B.; Hille, R.; Hansch, R.; Mendel, R.R. Identification and biochemical characterization of Arabidopsis thaliana sulfite oxidase: a new player in plant sulfur metabolism (2001), J. Biol. Chem., 276, 46989-46994.
Organisms: Arabidopsis thaliana, Nicotiana tabacum
Protein: SOX (Q9S850) [Arabidopsis thaliana]
Substrates and products: sulfite + O2 + H2O <=> sulfate + H2O2 [Nicotiana tabacum]
Cofactors: no heme domain [Arabidopsis thaliana]
Metals and ions: Mo (molybdopterin) [Arabidopsis thaliana]
Inhibitors (-): NaCl (50% inhibition at 70 mM, in Tris/HCl 20 mM, pH 8.5) [Arabidopsis thaliana]; potassium nitrate (50% inhibition at 1 mM, in Tris/HCl 20 mM, pH 8.5) [Arabidopsis thaliana]; potassium phosphate (50% inhibition at 30 mM, pH 8.5) [Arabidopsis thaliana]; Tris/HCl (50% inhibition at 90 mM, pH 8.5) [Arabidopsis thaliana]
KM: 0.034 mM for sulfite [Arabidopsis thaliana]; 0.051 mM for sulfite [Nicotiana tabacum]
Specific activity: 772 µmol/min/mg [Nicotiana tabacum]
Localisation: peroxisome [Nicotiana tabacum, Arabidopsis thaliana]
Subunits: ? * 46000, SDS-PAGE [Nicotiana tabacum]; monomer (1 * 40000, gel filtration, predicted amino acid sequence) [Arabidopsis thaliana]
Molecular weight: 40000 Da (gel filtration, predicted amino acid sequence) [Arabidopsis thaliana]; 46000 Da (? * 46000, SDS-PAGE) [Nicotiana tabacum]

Leimkuhler, S.; Rajagopalan, K.V. In vitro incorporation of nascent molybdenum cofactor into human sulfite oxidase (2001), J. Biol. Chem., 276, 1837-1844.
Organisms: Homo sapiens
Renaturation: in vitro insertion of molybdopterin into aposulfite oxidase and conversion of molybdopterin into molybdenum cofactor

Feng, C.; Kedia, R.V.; Hazzard, J.T.; Hurley, J.K.; Tollin, G.; Enemark, J.H. Effect of solution viscosity on intramolecular electron transfer in sulfite oxidase (2002), Biochemistry, 41, 5816-5821.
Organisms: Gallus gallus
Reaction and mechanism: sulfite + O2 + H2O = sulfate + H2O2 (intramolecular electron transfer and effect of solution viscosity)

Brody, M.S.; Hille, R. The kinetic behavior of chicken liver sulfite oxidase (1999), Biochemistry, 38, 6668-6677.
Organisms: Gallus gallus
Reaction and mechanism: sulfite + O2 + H2O = sulfate + H2O2 (kinetics and proposed mechanism)
KM: variation of KM with pH

Temple, C.A.; Graf, T.N.; Rajagopalan, K.V. Optimization of expression of human sulfite oxidase and its molybdenum domain (2000), Arch. Biochem. Biophys., 383, 281-287.
Organisms: Homo sapiens
Protein: expression in Escherichia coli
Variants: optimized expression in Escherichia coli, untagged and His-tagged enzyme, expression in presence of tungstate
Purification: recombinant protein from Escherichia coli

Pacheco, A.; Hazzard, J.T.; Tollin, G.; Enemark, J.H. The pH dependence of intramolecular electron transfer rates in sulfite oxidase at high and low anion concentrations (1999), J. Biol. Inorg. Chem., 4, 390-401.
Organisms: Gallus gallus
Reaction and mechanism: sulfite + O2 + H2O = sulfate + H2O2 (mechanism and kinetics of electron transfer)

Cramer, S.P.; Gray, H.B.; Rajagopalan, K.V. The molybdenum site of sulfite oxidase. Structural information from X-ray absorption spectroscopy (1979), J. Am. Chem. Soc., 101, 2772-2774.
Organisms: Rattus norvegicus
Metals and ions: Mo x-ray absorption spectroscopy of oxidation states

Das, S.K.; Chaudhury, P.K.; Biswas, D.; Sarkar, S. Modeling for the Active Site of Sulfite Oxidase: Synthesis, Characterization, and Reactivity of [MoVIO2(mnt)2]2- (mnt2- = 1,2-Dicyanoethylenedithiolate) (1994), J. Am. Chem. Soc., 116, 9061-9070.
Organisms: Gallus gallus
Metals and ions: Mo modeling of active site, kinetics

Adeloju, S.B.; Barisci, J.N.; Wallace, G.G. Electroimmobilization of sulfite oxidase into a polypyrrole film and its utilization for flow amperometric detection of sulfite (1996), Anal. Chim. Acta, 332, 145-153.
Organisms: Gallus gallus
Application: analysis electroimmobilisation into polypyrrole film, use for amperometric detection of sulfite

Rudolph, M.J.; Johnson, J.L.; Rajagopalan, K.V.; Kisker, C. The 1.2 A structure of the human sulfite oxidase cytochrome b(5) domain (2003), Acta Crystallogr. Sect. D, 59, 1183-1191.
Organisms: Homo sapiens
Cofactors: cytochrome b5 (crystal structure of the cytochrome b5 domain)
Crystal structure: vapor diffusion method, crystal structure of cytochrome b5 doamin at 1.2 A resolution
Purification: His-tagged enzyme expressed in Escheria coli

Woo, W.H.; Yang, H.; Wong, K.P.; Halliwell, B. Sulphite oxidase gene expression in human brain and in other human and rat tissues (2003), Biochem. Biophys. Res. Commun., 305, 619-623.
Organisms: Homo sapiens, Rattus norvegicus
Natural substrates and products: sulfite + O2 + H2O -> sulfate + H2O2 (lack of active enzyme produces severe neurodegeneration and early death in humans) [Homo sapiens]
Substrates and products: sulfite + O2 + H2O -> sulfate + H2O2 [Homo sapiens, Rattus norvegicus]
Source tissue: brain [Rattus norvegicus]; brain (expression in all brain regions examined: cerebellum, cerebral cortex, medulla, spinal cord, ocipital pole, frontal lobe, amygdala, caudate nucleus, corpus callosum, hippocampus, thalamus, temporal lobe, putamen. The cerebral cortex shows the highest level of expression) [Homo sapiens]; colon (little expression) [Homo sapiens]; heart [Rattus norvegicus]; heart (substantial expression) [Homo sapiens]; kidney [Rattus norvegicus]; kidney (substantial expression) [Homo sapiens]; leukocyte (perpheral blood, little expression) [Homo sapiens]; liver (strong activity) [Rattus norvegicus]; liver (substantial expression) [Homo sapiens]; lung [Rattus norvegicus]; lung (little expression) [Homo sapiens]; peripheral blood (leucocyte, little expression) [Homo sapiens]; placenta (substantial expression) [Homo sapiens]; skeletal muscle (substantial expression) [Homo sapiens]; small intestine (little expression) [Homo sapiens]; spleen (little expression) [Homo sapiens]; thymus (little expression) [Homo sapiens]

Feng, C.; Wilson, H.L.; Hurley, J.K.; Hazzard, J.T.; Tollin, G.; Rajagopalan, K.V.; Enemark, J.H. Essential role of conserved arginine 160 in intramolecular electron transfer in human sulfite oxidase (2003), Biochemistry, 42, 12235-12242.
Organisms: Homo sapiens
Variants: R160K (the intramolecular electron transfer rate constant for the mutant enzyme is about one-fourth that of the wild-type enzyme); R160Q (the intramolecular electron transfer rate constant for the mutant enzyme at pH 6.0 is decreased by nearly 3 orders of magnitude relative to wild-type enzyme. The intramolecular electron transfer is rate-limiting in the catalytic cycle of the mutant, fatal impact of this mutation in patients with this genetic disorder)

Feng, C.; Wilson, H.L.; Hurley, J.K.; Hazzard, J.T.; Tollin, G.; Rajagopalan, K.V.; Enemark, J.H. Role of conserved tyrosine 343 in intramolecular electron transfer in human sulfite oxidase (2003), J. Biol. Chem., 278, 2913-2920.
Organisms: Homo sapiens
Variants: Y343F (increase in the Km-value for sulfite and a decrease in turnover number results in a 23fold attenuation in the specificity constant turnover (ratio of number to KM-value for sulfite) at optimum pH value of 8.25)

Wilson, H.L.; Rajagopalan, K.V. The role of tyrosine 343 in substrate binding and catalysis by human sulfite oxidase (2004), J. Biol. Chem., 279, 15105-15113.
Organisms: Homo sapiens
Substrates and products: sulfite + O2 + H2O -> sulfate + H2O2
KM: 0.00129 mM for sulfite (25°C, pH 6.0, 20 mM buffer, wild-type enzyme); 0.00162 mM for sulfite (25°C, pH 6.5, 20 mM buffer, wild-type enzyme); 0.00272 mM for sulfite (25°C, pH 7.0, 20 mM buffer, wild-type enzyme); 0.00311 mM for sulfite (25°C, pH 6.0, 20 mM buffer, mutant enzyme Y343F); 0.00339 mM for sulfite (25°C, pH 7.5, 20 mM buffer, wild-type enzyme); 0.00352 mM for sulfite (25°C, pH 7.0, 100 mM buffer, mutant enzyme Y343F); 0.00362 mM for sulfite (25°C, pH 7.0, 100 mM buffer, wild-type enzyme); 0.00367 mM for sulfite (25°C, pH 7.5, 100 mM buffer, wild-type enzyme); 0.00414 mM for sulfite (25°C, pH 6.5, 20 mM buffer, mutant enzyme Y343F); 0.00423 mM for sulfite (25°C, pH 7.5, 100 mM buffer, mutant enzyme Y343F); 0.00435 mM for sulfite (25°C, pH 8.0, 20 mM buffer, wild-type enzyme); 0.00459 mM for sulfite (25°C, pH 7.0, 20 mM buffer, mutant enzyme Y343F); 0.00503 mM for sulfite (25°C, pH 8.25, 20 mM buffer, wild-type enzyme); 0.00612 mM for sulfite (25°C, pH 8.0, 100 mM buffer, wild-type enzyme); 0.00635 mM for sulfite (25°C, pH 7.5, 20 mM buffer, mutant enzyme Y343F); 0.00728 mM for sulfite (25°C, pH 8.25, 100 mM buffer, wild-type enzyme); 0.00825 mM for sulfite (25°C, pH 8.5, 20 mM buffer, wild-type enzyme); 0.00851 mM for sulfite (25°C, pH 10.0, 20 mM buffer, mutant enzyme Y343F); 0.00859 mM for sulfite (25°C, pH 8.0, 20 mM buffer, mutant enzyme Y343F); 0.00908 mM for sulfite (25°C, pH 8.25, 20 mM buffer, mutant enzyme Y343F); 0.00924 mM for sulfite (25°C, pH 8.5, 20 mM buffer, mutant enzyme Y343F); 0.00947 mM for sulfite (25°C, pH 9.0, 20 mM buffer, mutant enzyme Y343F); 0.00959 mM for sulfite (25°C, pH 8.75, 20 mM buffer, wild-type enzyme); 0.00963 mM for sulfite (25°C, pH 9.5, 20 mM buffer, mutant enzyme Y343F); 0.00992 mM for sulfite (25°C, pH 9.75, 20 mM buffer, mutant enzyme Y343F); 0.011 mM for sulfite (25°C, pH 8.5, 100 mM buffer, wild-type enzyme); 0.0158 mM for sulfite (25°C, pH 8.0, 100 mM buffer, mutant enzyme Y343F); 0.0221 mM for sulfite (25°C, pH 9.0, 20 mM buffer, wild-type enzyme); 0.026 mM for sulfite (25°C, pH 9.0, 100 mM buffer, wild-type enzyme); 0.0319 mM for sulfite (25°C, pH 8.25, 100 mM buffer, mutant enzyme Y343F); 0.0536 mM for sulfite (25°C, pH 9.5, 100 mM buffer, wild-type enzyme); 0.0557 mM for sulfite (25°C, pH 8.5, 100 mM buffer, mutant enzyme Y343F); 0.0671 mM for sulfite (25°C, pH 9.5, 20 mM buffer, wild-type enzyme); 0.147 mM for sulfite (25°C, pH 9.0, 100 mM buffer, mutant enzyme Y343F); 0.59-1 mM for sulfite (25°C, pH 9.5, 100 mM buffer, mutant enzyme Y343F); 1.54 mM for sulfite (25°C, pH 10.0, 100 mM buffer, mutant enzyme Y343F)
kcat: 2.06 s-1 for sulfite (25°C, pH 7.0, 100 mM buffer, mutant enzyme Y343F); 3.11 s-1 for sulfite (25°C, pH 6.0, 20 mM buffer, mutant enzyme Y343F); 3.26 s-1 for sulfite (25°C, pH 7.5, 100 mM buffer, mutant enzyme Y343F); 4.14 s-1 for sulfite (25°C, pH 6.5, 20 mM buffer, mutant enzyme Y343F); 4.59 s-1 for sulfite (25°C, pH 7.0, 20 mM buffer, mutant enzyme Y343F); 6.35 s-1 for sulfite (25°C, pH 7.5, 20 mM buffer, mutant enzyme Y343F); 7.17 s-1 for sulfite (25°C, pH 8.0, 100 mM buffer, mutant enzyme Y343F); 8.21 s-1 for sulfite (25°C, pH 10.0, 100 mM buffer, mutant enzyme Y343F); 8.51 s-1 for sulfite (25°C, pH 10.0, 20 mM buffer, mutant enzyme Y343F); 8.59 s-1 for sulfite (25°C, pH 8.0, 20 mM buffer, mutant enzyme Y343F); 8.72 s-1 for sulfite (25°C, pH 8.25, 100 mM buffer, mutant enzyme Y343F); 9.08 s-1 for sulfite (25°C, pH 8.25, 20 mM buffer, mutant enzyme Y343F); 9.2 s-1 for sulfite (25°C, pH 8.5, 100 mM buffer, mutant enzyme Y343F); 9.24 s-1 for sulfite (25°C, pH 8.5, 20 mM buffer, mutant enzyme Y343F); 9.47 s-1 for sulfite (25°C, pH 9.0, 20 mM buffer, mutant enzyme Y343F); 9.63 s-1 for sulfite (25°C, pH 9.5, 20 mM buffer, mutant enzyme Y343F); 9.92 s-1 for sulfite (25°C, pH 9.75, 20 mM buffer, mutant enzyme Y343F); 9.99 s-1 for sulfite (25°C, pH 9.0, 100 mM buffer, mutant enzyme Y343F); 10.5 s-1 for sulfite (25°C, pH 9.5, 100 mM buffer, mutant enzyme Y343F); 12.1 s-1 for sulfite (25°C, pH 7.0, 100 mM buffer, wild-type enzyme); 13.2 s-1 for sulfite (25°C, pH 6.0, 20 mM buffer, wild-type enzyme); 17.2 s-1 for sulfite (25°C, pH 7.5, 100 mM buffer, wild-type enzyme); 17.7 s-1 for sulfite (25°C, pH 6.5, 20 mM buffer, wild-type enzyme); 23.6 s-1 for sulfite (25°C, pH 8.75, 20 mM buffer, wild-type enzyme); 24.2 s-1 for sulfite (25°C, pH 7.0, 20 mM buffer, wild-type enzyme); 24.6 s-1 for sulfite (25°C, pH 9.5, 100 mM buffer, wild-type enzyme); 24.7 s-1 for sulfite (25°C, pH 7.5, 20 mM buffer, wild-type enzyme); 24.8 s-1 for sulfite (25°C, pH 8.25, 20 mM buffer, wild-type enzyme); 25 s-1 for sulfite (25°C, pH 8.0, 100 mM buffer, wild-type enzyme); 25.7 s-1 for sulfite (25°C, pH 9.0, 20 mM buffer, wild-type enzyme); 25.9 s-1 for sulfite (25°C, pH 8.0, 20 mM buffer, wild-type enzyme); 26.3 s-1 for sulfite (25°C, pH 9.5, 20 mM buffer, wild-type enzyme); 26.9 s-1 for sulfite (25°C, pH 8.5, 100 mM buffer, wild-type enzyme); 26.9 s-1 for sulfite (25°C, pH 8.5, 20 mM buffer, wild-type enzyme); 27 s-1 for sulfite (25°C, pH 8.25, 100 mM buffer, wild-type enzyme); 28.1 s-1 for sulfite (25°C, pH 9.0, 100 mM buffer, wild-type enzyme)
Variants: Y343F (in the mutant enzyme using cytochrome c as electron acceptor, turnover number is somewhat impaired, 34% of the wild-type activity at pH 8.5. The KM-value for the mutant enzyme shows a 5fold increase over wild-type. Reduction of the molybdenum center of the Y343 F variant by sulfite is more significantly impaired at high pH than at low pH)